Murein Biosynthesis in Geobacter sulfurreducens PCA
Subsystem of Published model iJS747, a genome-scale metabolic model of Geobacter sulfurreducens PCA. It holds 1 reaction and 1 gene.
The model file names no subsystems; reactions are grouped by the subsystem or pathway that their identifiers have in BiGG, VMH, KEGG or MetaCyc, so a group may be only a fragment of its pathway.

reaction | equation | compartment | EC | gene rule | PMID
N-Acetylneuraminate pyruvate-lyase | acmana + h2o + pep → acnam + pi | cytoplasm | 2.5.1.56 | GSU1970 | -